# Leucodelphinidin
KEGG compound C05909

## Properties
  Formula: C15H14O8
  Exact mass: 322.0689
  Mol weight: 322.27

## Reactions
  Delphinidin + Succinate + CO2 + 2 H2O <=> Leucodelphinidin + 2-Oxoglutarate + Oxygen + H+ (R05037, EC 1.14.20.4)
  Leucodelphinidin + NADP+ <=> Dihydromyricetin + NADPH + H+ (R05038, EC 1.1.1.219)
  Leucodelphinidin + NADPH + H+ <=> (+)-Gallocatechin + NADP+ + H2O (R06533, EC 1.17.1.3)

## Pathways
  Flavonoid biosynthesis (map00941)
  Biosynthesis of secondary metabolites (map01110)

## Classification
  Lipids > PK  Polyketides > PK12 Flavonoids > PK1202 Flavans, Flavanols and Leucoanthocyanidins
  Phytochemical compounds > Flavonoids > Flavonoids > Flavan 3,4-diols

## Cross-references
  CAS: 98919-67-6
  PubChem: 8197
  ChEBI: 6417
  LIPIDMAPS: LMPK12020209
  KNApSAcK: C00008992
  NIKKAJI: J2.768.814D
